Relations of Homo sapiens TIMM21 in Comparative Toxicogenomics Database, through Pathway Commons
Pathway Commons computed the links between genes from records about chemicals. Many just mean that two genes share a chemical or a treatment in the cited papers.

TIMM21 has its state changed by AQP7 [PMID 11972053, 32406909]; AQP9 [PMID 11972053, 19341753, 32406909]; AS3MT [PMID 28537708, 32406909]; CTSL [PMID 23968587, 32406909]; GSTO1 [PMID 16930657, 32406909]; PNP [PMID 12928150, 19248796, 32406909]; SLCO1B1 [PMID 16479312, 32406909].
TIMM21 is affected by 4,4'-sulfonyldiphenol [PMID 34186270]; Bisphenol B [PMID 34186270]; Lactic Acid [PMID 30851411]; N(alpha)-methyl-L-tryptophan [PMID 31054353]; Resveratrol [PMID 23557933]; aflatoxin B1 [PMID 27153756]; all-trans-retinoic acid [PMID 33167477]; aristolochic acid A [PMID 33212167]; arsenite(3-) [PMID 32406909]; atrazine [PMID 22378314]; benzo[a]pyrene diol epoxide I [PMID 26238291]; bisphenol A [PMID 29275510]; calcitriol [PMID 21592394]; copper(II) sulfate [PMID 19549813]; coumestrol [PMID 19167446]; cyclosporin A [PMID 25562108]; dicrotophos [PMID 28302478]; folic acid [PMID 21867686]; leflunomide [PMID 28988120, 29427785]; paracetamol [PMID 21420995]; temozolomide [PMID 31758290]; testosterone [PMID 21592394]; trichostatin A [PMID 28542535].
TIMM21 is in a complex with G3BP1.